A compound

Properties:
- Formula: C15H13NO3
- Exact mass: 255.0895
- Mol weight: 255.2686

Classification:
- Lipids > PK  Polyketides > PK13 Aromatic polyketides > PK1309 Diphenyl ethers, biphenyls, dibenzyls and stilbenes

Name of this compound: (E)-1-Methoxy-4-[2-(4-nitrophenyl)ethenyl]benzene
KEGG compound C14622
Also called: (E)-Methoxy-4'-nitrostilbene

Cross-references:
- CAS: 4648-33-3
- PubChem: 17395622
- ChEBI: 34006
- LIPIDMAPS: LMPK13090019
- NIKKAJI: J123.985F
